Organism: Saccharomyces cerevisiae S288C
Specific function: Cystine/H(+) symporter that mediates export of cystine, the oxidized dimer of cysteine, from vacuoles/endodomes.
Domains: PQ-loop (PF04193)

Associated metabolites
Cystine

Gene Ontology
Biological process: L-cystine transport
Cellular component: fungal-type vacuole; endosome; integral to membrane; plasma membrane; endosome membrane; vacuolar membrane
Molecular function: symporter activity; L-cystine transmembrane transporter activity

References
PMID 24374639, PMID 2186379, PMID 1574125, PMID 15885099

Protein: Cystine transporter (gene ERS1, UniProt P17261, HMDBP12818); also called ERD suppressor, Transmembrane protein ERS1